Compound: Asimicin
KEGG compound C08467
Also called: Bullatacin

Properties
Formula: C37H66O7
Exact mass: 622.4809
Mol weight: 622.91

Classification
Lipids > PK  Polyketides > PK03 Annonaceae acetogenins
Phytochemical compounds > Fatty acids related compounds > Fatty acids > Others

Cross-references
CAS: 102989-24-2
PubChem: 10660
KNApSAcK: C00001301
NIKKAJI: J812.463I
